GATA-binding protein 5
KEGG ortholog K17896
Symbol: GATA5

## Diseases
Congenital heart defects, multiple type (H02199)

## Functional classification
KEGG Orthology (KO) > Brite Hierarchies > Protein families: genetic information processing > Transcription factors
Transcription factors > Eukaryotic type > Zinc finger > Cys4 GATA-factors

## Genes in model organisms
Homo sapiens (human): GATA5
Mus musculus (house mouse): Gata5
Rattus norvegicus (rat): Gata5
Danio rerio (zebrafish): gata5

## References
Lowry JA and Atchley WR. Molecular evolution of the GATA family of transcription factors: conservation within the DNA-binding domain. J Mol Evol 50:103-15 (2000) doi:10.1007/s002399910012
Wei D et al. GATA5 loss-of-function mutations underlie tetralogy of fallot. Int J Med Sci 10:34-42 (2013) doi:10.7150/ijms.5270
